Pathway figure: One-carbon metabolism comprising the transmethylation pathway, nucleotide synthesis pathway, transsulfuration pathway and remethylation pathway
Paper: Modulation of DNA methylation by one-carbon metabolism: a milestone for healthy aging. Sang-Woon Choi, et al. Nutr Res Pract. 2023 Aug;17(4):597-615. PMC10375321, F1
Automatic matches of the figure's words to Homo sapiens gene names (unchecked): DHFR, HLA-DRB1, BHMT, CBS, MTHFR, MTHFS, MTHFD2, MTHFD1

Caption: THF, tetrahydrofolate; DHF, dihydrofolate; SAdoMet, S-adenosylmethionine; SAdoHcy, S-adenosylhomocysteine; MTHFR, methylenetetrahydrofolate reductase; SHMT, serine hydroxymethyltransferase; TS, thymidylate synthase; DHFR, dihydrofolate reductase; MS, methionine synthase; BHMT, betaine-homocysteine methyltransferase; CBS, cystathionine β-synthase; MTHFD, methylene tetrahydrofolate dehydrogenase; MTHFS, methylenetetrahydrofolate synthetase; DNMT, DNA methyltransferase; TET, ten eleven translocation.
